Complex: DISC complex (FAS, FADD, CASP8)
Species: Homo sapiens
Database: CORUM
Description: The authors compared the formation of the DISC between typeI (SKW6.5, H9) and type II (JUrkat, CEM) cells. In type I cells, induction of apoptosis was accompanied by activation of large amounts of caspase-8 by the death-inducing signaling complex (DISC), whereas in type II cells DISC formation was strongly reduced and activation of caspase-8 and caspase-3 occurred following the loss of mitochondrial transmembrane potential. Stimulation of Fas was induced by anti-Fas or by FasL. FRET signals showed pairs of of caspase-8 and -10 DEDs (death effector domains) with themselves and with each other, indicating a natural propensity of these domains to cause homotypic and heterotypic complexes (PMID: 11717445).
Synonyms: Death-inducing signaling complex (DISC)
Functions: plasma membrane; apoptotic process; extrinsic apoptotic signaling pathway
Cell line: SKW 6.4 cells, H9 cells
Purification: anti bait coimmunoprecipitation
Reference: PMID 9501089

Subunits (3):
- CASP8 (caspase 8): Caspase-8
- FADD (Fas associated via death domain): FAS-associated death domain protein
- FAS (Fas cell surface death receptor): Tumor necrosis factor receptor superfamily member 6
